Pathway: glycolysis
Organism: Rhizopus niveus

Class: Carbohydrate degradation

Sub-pathway: pyruvate from D-glyceraldehyde 3-phosphate
Step 2 of 5: Phosphoglycerate kinase 1, gene PGK1, UniProt P29405, EC 2.7.2.3
  (2R)-3-phosphoglycerate + ATP = (2R)-3-phospho-glyceroyl phosphate + ADP [RHEA:14801]
  Cofactors: Mg(2+)
  Location: Cytoplasm. Mitochondrion
  Evidence for the pathway: by similarity
Step 2 of 5: Phosphoglycerate kinase 2, gene PGK2, UniProt P29406, EC 2.7.2.3
  (2R)-3-phosphoglycerate + ATP = (2R)-3-phospho-glyceroyl phosphate + ADP [RHEA:14801]
  Cofactors: Mg(2+)
  Location: Cytoplasm. Mitochondrion
  Evidence for the pathway: by similarity
